DTNA (dystrobrevin, alpha)
Signalling relations curated in SPIKE. Organism: Homo sapiens.

Interacts with: UTRN (IP) [PMID 10767429, 16713569]; GFI1B (IP) [PMID 16713569]; KCNJ12 (IP) [PMID 16713569]; ARHGAP19 (IP) [PMID 16713569]; DBT (IP) [PMID 16713569]; SYNM (IP) [PMID 11353857, 16713569]; DTNBP1 (IP) [PMID 16713569]; SNTA1 (IP) [PMID 16713569]; SNTB1 (IP) [PMID 16713569]; SNTB2 (IP) [PMID 16713569]; SRC (IP) [PMID 16713569]; NF2 (IP) [PMID 16713569]; DMD (IP) [PMID 9356463, 16713569]; DRP2 (IP) [PMID 10767429, 16713569]